A compound

[Properties]
  Formula: C11H12O2
  Exact mass: 176.0837
  Mol weight: 176.21

The compound described above: Prenylbenzoquinone
KEGG compound C10389

[Cross-references]
  CAS: 5594-02-5
  PubChem: 12575
  KNApSAcK: C00002853
  NIKKAJI: J93.203E
